# Sele
Organism: Mus musculus
Protein name: E-selectin

Ligands in cell-cell communication lists:
1. Selplg (P-selectin glycoprotein ligand 1): listed by Baccin 2020, Cain 2020, CellChatDB v2, CellTalkDB, ConnectomeDB2025, NicheNet v1, Skelly 2018; SELPLG signalling; cell-cell contact; inferred from the human pair; membrane ligand; curators' verdict: not expressed; PMID 20439727, 28178038, 11402070, 22996336, 8621728, 9128259
2. Serping1 (Plasma protease C1 inhibitor): listed by Baccin 2020, Cain 2020, ConnectomeDB2025, NicheNet v1, Skelly 2018; inferred from the human pair; predicted; secreted ligand; curators' verdict: not expressed; PMID 14568956
3. Bsg (Basigin): listed by CellTalkDB, ConnectomeDB2025; PMID 23135911, 19443639
4. Anpep (Aminopeptidase N): listed by ConnectomeDB2025; inferred from the human pair; PMID 29777742
5. Cd24a: listed by ConnectomeDB2025; inferred from the human pair; PMID 21207944
6. Cd34 (Hematopoietic progenitor cell antigen CD34): listed by ConnectomeDB2025; inferred from the human pair; PMID 29296932
7. Cd44 (CD44 antigen): listed by ConnectomeDB2025; most lists have ligand and receptor the other way round; inferred from the human pair; PMID 11402070, 29777742
8. Ceacam2 (Cell adhesion molecule CEACAM2): listed by CellChatDB v2; CEACAM signalling; cell-cell contact; PMID 1378450
9. Glg1 (Golgi apparatus protein 1): listed by ConnectomeDB2025; most lists have ligand and receptor the other way round; PMID 11404363
10. Podxl (Podocalyxin): listed by ConnectomeDB2025; inferred from the human pair; PMID 22814396
11. Podxl2 (Podocalyxin-like protein 2): listed by ConnectomeDB2025; inferred from the human pair; PMID 18606703
12. Sell (L-selectin): listed by NicheNet v1; predicted
13. Spn (Leukosialin): listed by NicheNet v1; predicted